Pathway: Pathways of neurodegeneration - multiple diseases - Homo sapiens (human) (part 2 of 2)
KEGG pathway hsa05022
Organism: Homo sapiens (human) (Eukaryotes > Animals > Mammals > Primates)

## Genes
- NDUFA6 (4700): NADH:ubiquinone oxidoreductase subunit A6 [K03950]
- NDUFA7 (4701): NADH:ubiquinone oxidoreductase subunit A7 [K03951]
- NDUFA8 (4702): NADH:ubiquinone oxidoreductase subunit A8 [K03952]
- NDUFA9 (4704): NADH:ubiquinone oxidoreductase subunit A9 [K03953]
- NDUFA10 (4705): NADH:ubiquinone oxidoreductase subunit A10 [K03954]
- NDUFAB1 (4706): NADH:ubiquinone oxidoreductase subunit AB1 [K03955]
- NDUFB1 (4707): NADH:ubiquinone oxidoreductase subunit B1 [K03957]
- NDUFB2 (4708): NADH:ubiquinone oxidoreductase subunit B2 [K03958]
- NDUFB3 (4709): NADH:ubiquinone oxidoreductase subunit B3 [K03959]
- NDUFB4 (4710): NADH:ubiquinone oxidoreductase subunit B4 [K03960]
- NDUFB5 (4711): NADH:ubiquinone oxidoreductase subunit B5 [K03961]
- NDUFB6 (4712): NADH:ubiquinone oxidoreductase subunit B6 [K03962]
- NDUFB7 (4713): NADH:ubiquinone oxidoreductase subunit B7 [K03963]
- NDUFB8 (4714): NADH:ubiquinone oxidoreductase subunit B8 [K03964]
- NDUFB9 (4715): NADH:ubiquinone oxidoreductase subunit B9 [K03965]
- NDUFB10 (4716): NADH:ubiquinone oxidoreductase subunit B10 [K03966]
- NDUFC1 (4717): NADH:ubiquinone oxidoreductase subunit C1 [K03967]
- NDUFC2 (4718): NADH:ubiquinone oxidoreductase subunit C2 [K03968]
- NDUFS1 (4719): NADH:ubiquinone oxidoreductase core subunit S1 [K03934; EC 7.1.1.2]
- NDUFS2 (4720): NADH:ubiquinone oxidoreductase core subunit S2 [K03935; EC 7.1.1.2]
- NDUFS3 (4722): NADH:ubiquinone oxidoreductase core subunit S3 [K03936; EC 7.1.1.2]
- NDUFV1 (4723): NADH:ubiquinone oxidoreductase core subunit V1 [K03942; EC 7.1.1.2]
- NDUFS4 (4724): NADH:ubiquinone oxidoreductase subunit S4 [K03937]
- NDUFS5 (4725): NADH:ubiquinone oxidoreductase subunit S5 [K03938]
- NDUFS6 (4726): NADH:ubiquinone oxidoreductase subunit S6 [K03939]
- NDUFS8 (4728): NADH:ubiquinone oxidoreductase core subunit S8 [K03941; EC 7.1.1.2]
- NDUFV2 (4729): NADH:ubiquinone oxidoreductase core subunit V2 [K03943; EC 7.1.1.2]
- NDUFV3 (4731): NADH:ubiquinone oxidoreductase subunit V3 [K03944]
- NEFM (4741): neurofilament medium chain [K04573]
- NEFH (4744): neurofilament heavy chain [K04574]
- NEFL (4747): neurofilament light chain [K04572]
- NFKB1 (4790): nuclear factor kappa B subunit 1 [K02580]
- NOS1 (4842): nitric oxide synthase 1 [K13240; EC 1.14.13.39]
- NOS2 (4843): nitric oxide synthase 2 [K13241; EC 1.14.13.39]
- ATP2A1 (487): ATPase sarcoplasmic/endoplasmic reticulum Ca2+ transporting 1 [K05853; EC 7.2.2.10]
- ATP2A2 (488): ATPase sarcoplasmic/endoplasmic reticulum Ca2+ transporting 2 [K05853; EC 7.2.2.10]
- ATP2A3 (489): ATPase sarcoplasmic/endoplasmic reticulum Ca2+ transporting 3 [K05853; EC 7.2.2.10]
- NRAS (4893): NRAS proto-oncogene, GTPase [K07828]
- GPX8 (493869): glutathione peroxidase 8 (putative) [K00432; EC 1.11.1.9]
- ATP5F1A (498): ATP synthase F1 subunit alpha [K02132]
- NOX4 (50507): NADPH oxidase 4 [K21423; EC 1.6.3.-]
- ATP5F1B (506): ATP synthase F1 subunit beta [K02133; EC 7.1.2.2]
- PRKN (5071): parkin RBR E3 ubiquitin protein ligase [K04556; EC 2.3.2.31]
- ATP5F1C (509): ATP synthase F1 subunit gamma [K02136]
- NDUFA13 (51079): NADH:ubiquinone oxidoreductase subunit A13 [K11353]
- DCTN4 (51164): dynactin subunit 4 [K10426]
- ATP5F1D (513): ATP synthase F1 subunit delta [K02134]
- WNT16 (51384): Wnt family member 16 [K01558]
- ATP5F1E (514): ATP synthase F1 subunit epsilon [K02135]
- UBE2J1 (51465): ubiquitin conjugating enzyme E2 J1 [K10578; EC 2.3.2.23]
- ATP5PB (515): ATP synthase peripheral stalk-membrane subunit b [K02127]
- ATP5MC1 (516): ATP synthase membrane subunit c locus 1 [K02128]
- ATP5MC2 (517): ATP synthase membrane subunit c locus 2 [K02128]
- PDYN (5173): prodynorphin [K15840]
- ATP5MC3 (518): ATP synthase membrane subunit c locus 3 [K02128]
- CALML5 (51806): calmodulin like 5 [K02183]
- TUBA8 (51807): tubulin alpha 8 [K07374]
- ATP5PF (522): ATP synthase peripheral stalk subunit F6 [K02131]
- PIK3C3 (5289): phosphatidylinositol 3-kinase catalytic subunit type 3 [K00914; EC 2.7.1.137]
- PLCB2 (5330): phospholipase C beta 2 [K05858; EC 3.1.4.11]
- PLCB3 (5331): phospholipase C beta 3 [K05858; EC 3.1.4.11]
- PLCB4 (5332): phospholipase C beta 4 [K05858; EC 3.1.4.11]
- ZFYVE1 (53349): zinc finger FYVE-type containing 1 [K17603]
- PLCG1 (5335): phospholipase C gamma 1 [K01116; EC 3.1.4.11]
- ATP5PO (539): ATP synthase peripheral stalk subunit OSCP [K02137]
- SEPTIN5 (5413): septin 5 [K04557]
- CYCS (54205): cytochrome c, somatic [K08738]
- WNT4 (54361): Wnt family member 4 [K00408]
- NDUFB11 (54539): NADH:ubiquinone oxidoreductase subunit B11 [K11351]
- PPID (5481): peptidylprolyl isomerase D [K05864; EC 5.2.1.8]
- WIPI1 (55062): WD repeat domain, phosphoinositide interacting 1 [K17908]
- IFT57 (55081): intraflagellar transport 57 [K04638]
- ATG2B (55102): autophagy related 2B [K17906]
- WDR41 (55255): WD repeat domain 41 [K23610]
- PPP3CA (5530): protein phosphatase 3 catalytic subunit alpha [K04348; EC 3.1.3.16]
- PPP3CB (5532): protein phosphatase 3 catalytic subunit beta [K04348; EC 3.1.3.16]
- PPP3CC (5533): protein phosphatase 3 catalytic subunit gamma [K04348; EC 3.1.3.16]
- PPP3R1 (5534): protein phosphatase 3 regulatory subunit B, alpha [K06268]
- PPP3R2 (5535): protein phosphatase 3 regulatory subunit B, beta [K06268]
- DNAH3 (55567): dynein axonemal heavy chain 3 [K10408]
- AMBRA1 (55626): autophagy and beclin 1 regulator 1 [K17985]
- MFN1 (55669): mitofusin 1 [K21356; EC 3.6.5.-]
- PRKCA (5578): protein kinase C alpha [K02677; EC 2.7.11.13]
- PRKCB (5579): protein kinase C beta [K02677, K19662; EC 2.7.11.13, 2.7.11.13]
- PRKCG (5582): protein kinase C gamma [K02677, K19663; EC 2.7.11.13, 2.7.11.13]
- ACTR10 (55860): actin related protein 10 [K16576]
- MAPK1 (5594): mitogen-activated protein kinase 1 [K04371; EC 2.7.11.24]
- MAPK3 (5595): mitogen-activated protein kinase 3 [K04371; EC 2.7.11.24]
- NDUFA12 (55967): NADH:ubiquinone oxidoreductase subunit A12 [K11352]
- MAPK8 (5599): mitogen-activated protein kinase 8 [K04440; EC 2.7.11.24]
- MAPK11 (5600): mitogen-activated protein kinase 11 [K04441; EC 2.7.11.24]
- MAPK9 (5601): mitogen-activated protein kinase 9 [K04440; EC 2.7.11.24]
- MAPK10 (5602): mitogen-activated protein kinase 10 [K04440; EC 2.7.11.24]
- MAPK13 (5603): mitogen-activated protein kinase 13 [K04441; EC 2.7.11.24]
- MAP2K1 (5604): mitogen-activated protein kinase kinase 1 [K04368; EC 2.7.12.2]
- MAP2K2 (5605): mitogen-activated protein kinase kinase 2 [K04369; EC 2.7.12.2]
- MAP2K3 (5606): mitogen-activated protein kinase kinase 3 [K04432; EC 2.7.12.2]
- MAP2K6 (5608): mitogen-activated protein kinase kinase 6 [K04433; EC 2.7.12.2]
- MAP2K7 (5609): mitogen-activated protein kinase kinase 7 [K04431; EC 2.7.12.2]
- DNAH7 (56171): dynein axonemal heavy chain 7 [K10408]
- PRNP (5621): prion protein (Kanno blood group) [K05634]
- PRPH (5630): peripherin [K07607]
- PSEN1 (5663): presenilin 1 [K04505; EC 3.4.23.-]
- PSEN2 (5664): presenilin 2 [K04522; EC 3.4.23.-]
- PSMA1 (5682): proteasome 20S subunit alpha 1 [K02725; EC 3.4.25.1]
- PSMA2 (5683): proteasome 20S subunit alpha 2 [K02726; EC 3.4.25.1]
- PSMA3 (5684): proteasome 20S subunit alpha 3 [K02727; EC 3.4.25.1]
- PSMA4 (5685): proteasome 20S subunit alpha 4 [K02728; EC 3.4.25.1]
- PSMA5 (5686): proteasome 20S subunit alpha 5 [K02729; EC 3.4.25.1]
- PSMA6 (5687): proteasome 20S subunit alpha 6 [K02730; EC 3.4.25.1]
- PSMA7 (5688): proteasome 20S subunit alpha 7 [K02731; EC 3.4.25.1]
- PSMB1 (5689): proteasome 20S subunit beta 1 [K02732; EC 3.4.25.1]
- PSMB2 (5690): proteasome 20S subunit beta 2 [K02734; EC 3.4.25.1]
- COXFA4L2 (56901): cytochrome c oxidase hypoxia associated subunit FA4L2 [K03948]
- PSMB3 (5691): proteasome 20S subunit beta 3 [K02735; EC 3.4.25.1]
- PSMB4 (5692): proteasome 20S subunit beta 4 [K02736; EC 3.4.25.1]
- PSMB5 (5693): proteasome 20S subunit beta 5 [K02737; EC 3.4.25.1]
- PSMB6 (5694): proteasome 20S subunit beta 6 [K02738; EC 3.4.25.1]
- PSMB7 (5695): proteasome 20S subunit beta 7 [K02739; EC 3.4.25.1]
- PSMC1 (5700): proteasome 26S subunit, ATPase 1 [K03062]
- PSMC2 (5701): proteasome 26S subunit, ATPase 2 [K03061]
- PSMC3 (5702): proteasome 26S subunit, ATPase 3 [K03065]
- PSMC4 (5704): proteasome 26S subunit, ATPase 4 [K03063]
- PSMC5 (5705): proteasome 26S subunit, ATPase 5 [K03066]
- PSMC6 (5706): proteasome 26S subunit, ATPase 6 [K03064]
- PSMD1 (5707): proteasome 26S subunit, non-ATPase 1 [K03032]
- PSMD2 (5708): proteasome 26S subunit ubiquitin receptor, non-ATPase 2 [K03028]
- PSMD3 (5709): proteasome 26S subunit, non-ATPase 3 [K03033]
- PSMD4 (5710): proteasome 26S subunit ubiquitin receptor, non-ATPase 4 [K03029]
- PSMD7 (5713): proteasome 26S subunit, non-ATPase 7 [K03038]
- PSMD8 (5714): proteasome 26S subunit, non-ATPase 8 [K03031]
- PSMD9 (5715): proteasome 26S subunit, non-ATPase 9 [K06693]
- PSMD11 (5717): proteasome 26S subunit, non-ATPase 11 [K03036]
- PSMD12 (5718): proteasome 26S subunit, non-ATPase 12 [K03035]
- PSMD13 (5719): proteasome 26S subunit, non-ATPase 13 [K03039]
- BAD (572): BCL2 associated agonist of cell death [K02158]
- PTGS2 (5743): prostaglandin-endoperoxide synthase 2 [K11987; EC 1.14.99.1]
- ALS2 (57679): alsin Rho guanine nucleotide exchange factor ALS2 [K04575]
- BAK1 (578): BCL2 antagonist/killer 1 [K14021]
- BAX (581): BCL2 associated X, apoptosis regulator [K02159]
- RAB1A (5861): RAB1A, member RAS oncogene family [K07874]
- RAB5A (5868): RAB5A, member RAS oncogene family [K07887]
- RAC1 (5879): Rac family small GTPase 1 [K04392]
- RAF1 (5894): Raf-1 proto-oncogene, serine/threonine kinase [K04366; EC 2.7.11.1]
- BCL2 (596): BCL2 apoptosis regulator [K02161]
- RELA (5970): RELA proto-oncogene, NF-kB subunit [K04735]
- BCL2L1 (598): BCL2 like 1 [K04570]
- ATG101 (60673): autophagy related 101 [K19730]
- RPS27A (6233): ribosomal protein S27a [K02977]
- RYR1 (6261): ryanodine receptor 1 [K04961]
- RYR2 (6262): ryanodine receptor 2 [K04962]
- RYR3 (6263): ryanodine receptor 3 [K04963]
- BDNF (627): brain derived neurotrophic factor [K04355]
- MAPK12 (6300): mitogen-activated protein kinase 12 [K04441; EC 2.7.11.24]
- ATXN1 (6310): ataxin 1 [K23616]
- ATXN2 (6311): ataxin 2 [K23625]
- BID (637): BH3 interacting domain death agonist [K04726]
- SDHA (6389): succinate dehydrogenase complex flavoprotein subunit A [K00234; EC 1.3.5.1]
- SDHB (6390): succinate dehydrogenase complex iron sulfur subunit B [K00235; EC 1.3.5.1]
- SDHC (6391): succinate dehydrogenase complex subunit C [K00236]
- SDHD (6392): succinate dehydrogenase complex subunit D [K00237]
- MAP1LC3B2 (643246): microtubule associated protein 1 light chain 3 beta 2 [K10435]
- DNAI2 (64446): dynein axonemal intermediate chain 2 [K11143]
- KLC2 (64837): kinesin light chain 2 [K10407]
- PINK1 (65018): PTEN induced kinase 1 [K05688; EC 2.7.11.1]
- SLC6A3 (6531): solute carrier family 6 member 3 [K05036]
- SNCA (6622): synuclein alpha [K04528]
- SOD1 (6647): superoxide dismutase 1 [K04565; EC 1.15.1.1]
- SPTBN2 (6712): spectrin beta, non-erythrocytic 2 [K23932]
- BRAF (673): B-Raf proto-oncogene, serine/threonine kinase [K04365; EC 2.7.11.1]
- STX1A (6804): syntaxin 1A [K04560]
- TNF (7124): tumor necrosis factor [K03156]
- TNFRSF1A (7132): TNF receptor superfamily member 1A [K03158]
- TNFRSF1B (7133): TNF receptor superfamily member 1B [K05141]
- TRAF2 (7186): TNF receptor associated factor 2 [K03173; EC 2.3.2.27]
- TRPC3 (7222): transient receptor potential cation channel subfamily C member 3 [K04966]
- TUBA4A (7277): tubulin alpha 4a [K07374]
- TUBA3C (7278): tubulin alpha 3c [K07374]
- TUBB2A (7280): tubulin beta 2A class IIa [K07375]
- UBA52 (7311): ubiquitin A-52 residue ribosomal protein fusion product 1 [K02927]
- UBB (7314): ubiquitin B [K08770]
- UBC (7316): ubiquitin C [K08770]
- UBA1 (7317): ubiquitin like modifier activating enzyme 1 [K03178; EC 6.2.1.45]
- UBA7 (7318): ubiquitin like modifier activating enzyme 7 [K10698; EC 6.2.1.45]
- UBE2G1 (7326): ubiquitin conjugating enzyme E2 G1 [K10575; EC 2.3.2.23]
- UBE2G2 (7327): ubiquitin conjugating enzyme E2 G2 [K04555; EC 2.3.2.23]
- UBE2L3 (7332): ubiquitin conjugating enzyme E2 L3 [K04552; EC 2.3.2.23]
- UCHL1 (7345): ubiquitin C-terminal hydrolase L1 [K05611; EC 3.4.19.12]
- UQCRB (7381): ubiquinol-cytochrome c reductase binding protein [K00417]
- UQCRC1 (7384): ubiquinol-cytochrome c reductase core protein 1 [K00414]
- UQCRC2 (7385): ubiquinol-cytochrome c reductase core protein 2 [K00415]
- UQCRFS1 (7386): ubiquinol-cytochrome c reductase, Rieske iron-sulfur polypeptide 1 [K00411; EC 7.1.1.8]
- UQCRH (7388): ubiquinol-cytochrome c reductase hinge protein [K00416]
- VCP (7415): valosin containing protein [K13525]
- VDAC1 (7416): voltage dependent anion channel 1 [K05862]
- VDAC2 (7417): voltage dependent anion channel 2 [K15040]
- VDAC3 (7419): voltage dependent anion channel 3 [K15041]
- WNT1 (7471): Wnt family member 1 [K03209]
- WNT2 (7472): Wnt family member 2 [K00182]
- WNT3 (7473): Wnt family member 3 [K00312]
- WNT5A (7474): Wnt family member 5A [K00444]
- WNT6 (7475): Wnt family member 6 [K00445]
- WNT7A (7476): Wnt family member 7A [K00572]
- WNT7B (7477): Wnt family member 7B [K00572]
- WNT8A (7478): Wnt family member 8A [K00714]
- WNT8B (7479): Wnt family member 8B [K00714]
- WNT10B (7480): Wnt family member 10B [K01357]
- WNT11 (7481): Wnt family member 11 [K01384]
- WNT2B (7482): Wnt family member 2B [K00182]
- WNT9A (7483): Wnt family member 9A [K01064]
- WNT9B (7484): Wnt family member 9B [K01064]
- XBP1 (7494): X-box binding protein 1 [K09027]
- CACNA1B (774): calcium voltage-gated channel subunit alpha1 B [K04849]
- CACNA1C (775): calcium voltage-gated channel subunit alpha1 C [K04850]
- CACNA1D (776): calcium voltage-gated channel subunit alpha1 D [K04851]
- CACNA1F (778): calcium voltage-gated channel subunit alpha1 F [K04853]
- CACNA1S (779): calcium voltage-gated channel subunit alpha1 S [K04857]
- DNALI1 (7802): dynein axonemal light intermediate chain 1 [K10410]
- TUBA1A (7846): tubulin alpha 1a [K07374]
- FZD5 (7855): frizzled class receptor 5 [K02375]
- DERL1 (79139): derlin 1 [K11519]
- FZD3 (7976): frizzled class receptor 3 [K02329]
- SEM1 (7979): SEM1 26S proteasome subunit [K10881]
- TUBAL3 (79861): tubulin alpha like 3 [K07374]
- TUBA4B (80086): tubulin alpha 4b [K07374]
- CALM1 (801): calmodulin 1 [K02183]
- SPG11 (80208): SPG11 vesicle trafficking associated, spatacsin [K19026]
- WNT10A (80326): Wnt family member 10A [K01357]
- CALM2 (805): calmodulin 2 [K02183]
- CALM3 (808): calmodulin 3 [K02183]
- CALML3 (810): calmodulin like 3 [K02183]
- TUBB1 (81027): tubulin beta 1 class VI [K07375]
- WNT5B (81029): Wnt family member 5B [K00444]
- CAMK2A (815): calcium/calmodulin dependent protein kinase II alpha [K04515; EC 2.7.11.17]
- CAMK2B (816): calcium/calmodulin dependent protein kinase II beta [K04515; EC 2.7.11.17]
- MAP1LC3B (81631): microtubule associated protein 1 light chain 3 beta [K10435]
- CAMK2D (817): calcium/calmodulin dependent protein kinase II delta [K04515; EC 2.7.11.17]
- CAMK2G (818): calcium/calmodulin dependent protein kinase II gamma [K04515; EC 2.7.11.17]
- CAPN1 (823): calpain 1 [K01367; EC 3.4.22.52]
- CAPN2 (824): calpain 2 [K03853; EC 3.4.22.53]
- AXIN1 (8312): axin 1 [K02157]
- AXIN2 (8313): axin 2 [K04385]
- FZD1 (8321): frizzled class receptor 1 [K02432]
- FZD4 (8322): frizzled class receptor 4 [K02354]
- FZD6 (8323): frizzled class receptor 6 [K02376]
- FZD7 (8324): frizzled class receptor 7 [K02432]
- FZD8 (8325): frizzled class receptor 8 [K02375]
- FZD9 (8326): frizzled class receptor 9 [K02842]
- SLC25A31 (83447): solute carrier family 25 member 31 [K05863]
- DNAL1 (83544): dynein axonemal light chain 1 [K10411]
- CASP3 (836): caspase 3 [K02187; EC 3.4.22.56]
- CASP7 (840): caspase 7 [K04397; EC 3.4.22.60]
- ULK1 (8408): unc-51 like autophagy activating kinase 1 [K08269, K21357; EC 2.7.11.1, 2.7.11.1]
- CASP8 (841): caspase 8 [K04398; EC 3.4.22.61]
- TOMM40L (84134): translocase of outer mitochondrial membrane 40 like [K11518]
- CASP9 (842): caspase 9 [K04399; EC 3.4.22.62]
- DCTN5 (84516): dynactin subunit 5 [K10427]
- MAP1LC3A (84557): microtubule associated protein 1 light chain 3 alpha [K10435]
- TUBB6 (84617): tubulin beta 6 class V [K07375]
- CAT (847): catalase [K03781; EC 1.11.1.6]
- COX4I2 (84701): cytochrome c oxidase subunit 4I2 [K02263]
- TUBA1C (84790): tubulin alpha 1c [K07374]
- DNAH17 (8632): dynein axonemal heavy chain 17 [K10408]
- BECN1 (8678): beclin 1 [K08334]
- DNAH11 (8701): dynein axonemal heavy chain 11 [K10408]
- FADD (8772): Fas associated via death domain [K02373]
- CDK5R1 (8851): cyclin dependent kinase 5 regulatory subunit 1 [K11716]
- SQSTM1 (8878): sequestosome 1 [K14381]
- WNT3A (89780): Wnt family member 3A [K00312]
- CHRFAM7A (89832): CHRNA7 (exons 5-10) and FAM7A (exons A-E) fusion [K04809]
- KLC4 (89953): kinesin light chain 4 [K10407]
- HAP1 (9001): huntingtin associated protein 1 [K04647]
- MCU (90550): mitochondrial calcium uniporter [K20858]
- COX7A2L (9167): cytochrome c oxidase subunit 7A2 like [K02270]
- CALML4 (91860): calmodulin like 4 [K02183]
- VAPB (9217): VAMP associated protein B and C [K10707]
- UBE2L6 (9246): ubiquitin conjugating enzyme E2 L6 [K04553; EC 2.3.2.23]
- ATXN3L (92552): ataxin 3 like [K11863; EC 3.4.22.-]
- COX5A (9377): cytochrome c oxidase subunit 5A [K02264]
- EIF2AK3 (9451): eukaryotic translation initiation factor 2 alpha kinase 3 [K08860; EC 2.7.11.1]
- SNCAIP (9627): synuclein alpha interacting protein [K04558]
- ULK2 (9706): unc-51 like autophagy activating kinase 2 [K08269; EC 2.7.11.1]
- ATG13 (9776): autophagy related 13 [K08331]
- RB1CC1 (9821): RB1 inducible coiled-coil 1 [K17589]
- PSMD6 (9861): proteasome 26S subunit, non-ATPase 6 [K03037]
- FIG4 (9896): FIG4 phosphoinositide 5-phosphatase [K22913; EC 3.1.3.-]
- MFN2 (9927): mitofusin 2 [K06030; EC 3.6.5.-]
- CCS (9973): copper chaperone for superoxide dismutase [K04569]

## Compounds on the reference map, across all species
H2O; ATP; ADP; Orthophosphate; Peptide; Diphosphate; Protein; AMP; L-Glutamate; Hydrogen peroxide; L-Arginine; Copper; Calcium cation; Diacylglycerol; Nitric oxide; Superoxide; D-myo-Inositol 1,4,5-trisphosphate; Sodium cation; Acetylcholine; 1-Phosphatidyl-1D-myo-inositol 3-phosphate; 1-Methyl-4-phenyl-1,2,3,6-tetrahydropyridine; Rotenone; 1-Methyl-4-phenylpyridinium; Maneb; Amyloid beta protein 40; Amyloid beta protein 42; Hydroxyl radical; Peroxynitrite; [Protein]-N(epsilon)-(carboxymethyl)lysine; [Protein]-N(epsilon)-(carboxyethyl)lysine; [Protein]-pyrraline; [Protein]-pentosidine

## Drugs
- Fenfluramine hydrochloride (JAN/USAN); Fenfluramine (INN); Gosuranemab (USAN); Hydromethylthionine mesylate (USAN); Hydromethylthionine (USAN/INN); Zagotenemab (USAN); Semorinemab (USAN/INN); Tofersen (JAN/USAN/INN); Tilavonemab (USAN/INN); Bepranemab (USAN/INN); Nevadistinel (USAN); Posdinemab (USAN/INN); Indenebart (USAN/INN); Amlenetug (USAN/INN)

## Related pathways
- Oxidative phosphorylation; Proteasome; Calcium signaling pathway; Ubiquitin mediated proteolysis; Mitophagy - animal; Autophagy - animal; Protein processing in endoplasmic reticulum; Lysosome; Apoptosis; Wnt signaling pathway; Glutamatergic synapse; AGE-RAGE signaling pathway in diabetic complications

## References
- Gan L et al. Converging pathways in neurodegeneration, from genetics to mechanisms. Nat Neurosci 21:1300-1309 (2018) doi:10.1038/s41593-018-0237-7
- Dugger BN and Dickson DW. Pathology of Neurodegenerative Diseases. Cold Spring Harb Perspect Biol 9:a028035 (2017) doi:10.1101/cshperspect.a028035
- Jellinger KA. Basic mechanisms of neurodegeneration: a critical update. J Cell Mol Med 14:457-87 (2010) doi:10.1111/j.1582-4934.2010.01010.x
- Jellinger KA. Recent advances in our understanding of neurodegeneration. J Neural Transm (Vienna) 116:1111-62 (2009) doi:10.1007/s00702-009-0240-y
- Van Bulck M et al. Novel Approaches for the Treatment of Alzheimer's and Parkinson's Disease. Int J Mol Sci 20:E719 (2019) doi:10.3390/ijms20030719
- Ross CA and Poirier MA. Protein aggregation and neurodegenerative disease. Nat Med 10 Suppl:S10-7 (2004) doi:10.1038/nm1066
- Soto C and Pritzkow S. Protein misfolding, aggregation, and conformational strains in neurodegenerative diseases. Nat Neurosci 21:1332-1340 (2018) doi:10.1038/s41593-018-0235-9
- Dantuma NP and Bott LC. The ubiquitin-proteasome system in neurodegenerative diseases: precipitating factor, yet part of the solution. Front Mol Neurosci 7:70 (2014) doi:10.3389/fnmol.2014.00070
- Zheng C et al. Failure of ubiquitin proteasome system: risk for neurodegenerative diseases. Neurodegener Dis 14:161-75 (2014) doi:10.1159/000367694
- Park H et al. Autophagy in Neurodegenerative Diseases: A Hunter for Aggregates. Int J Mol Sci 21:E3369 (2020) doi:10.3390/ijms21093369
- Malik BR et al. Autophagic and endo-lysosomal dysfunction in neurodegenerative disease. Mol Brain 12:100 (2019) doi:10.1186/s13041-019-0504-x
- Metaxakis A et al. Autophagy in Age-Associated Neurodegeneration. Cells 7:E37 (2018) doi:10.3390/cells7050037
- Vidal RL et al. Targeting autophagy in neurodegenerative diseases. Trends Pharmacol Sci 35:583-91 (2014) doi:10.1016/j.tips.2014.09.002
- Menzies FM et al. Autophagy and Neurodegeneration: Pathogenic Mechanisms and Therapeutic Opportunities. Neuron 93:1015-1034 (2017) doi:10.1016/j.neuron.2017.01.022
- Chu CT. Mechanisms of selective autophagy and mitophagy: Implications for neurodegenerative diseases. Neurobiol Dis 122:23-34 (2019) doi:10.1016/j.nbd.2018.07.015
- Kim I et al. Cell death and endoplasmic reticulum stress: disease relevance and therapeutic opportunities. Nat Rev Drug Discov 7:1013-30 (2008) doi:10.1038/nrd2755
- Doyle KM et al. Unfolded proteins and endoplasmic reticulum stress in neurodegenerative disorders. J Cell Mol Med 15:2025-39 (2011) doi:10.1111/j.1582-4934.2011.01374.x
- Halliday M et al. Fine-tuning PERK signaling for neuroprotection. J Neurochem 142:812-826 (2017) doi:10.1111/jnc.14112
- Rozpedek-Kaminska W et al. The PERK-Dependent Molecular Mechanisms as a Novel Therapeutic Target for Neurodegenerative Diseases. Int J Mol Sci 21:E2108 (2020) doi:10.3390/ijms21062108
- Hetz C and Mollereau B. Disturbance of endoplasmic reticulum proteostasis in neurodegenerative diseases. Nat Rev Neurosci 15:233-49 (2014) doi:10.1038/nrn3689
- Bezprozvanny I. Calcium signaling and neurodegenerative diseases. Trends Mol Med 15:89-100 (2009) doi:10.1016/j.molmed.2009.01.001
- Ureshino RP et al. The Interplay between Ca(2+) Signaling Pathways and Neurodegeneration. Int J Mol Sci 20:E6004 (2019) doi:10.3390/ijms20236004
- Golpich M et al. Mitochondrial Dysfunction and Biogenesis in Neurodegenerative diseases: Pathogenesis and Treatment. CNS Neurosci Ther 23:5-22 (2017) doi:10.1111/cns.12655
- Morfini GA et al. Axonal transport defects in neurodegenerative diseases. J Neurosci 29:12776-86 (2009) doi:10.1523/JNEUROSCI.3463-09.2009
- Gibbs KL et al. Regulation of Axonal Transport by Protein Kinases. Trends Biochem Sci 40:597-610 (2015) doi:10.1016/j.tibs.2015.08.003
- Millecamps S and Julien JP. Axonal transport deficits and neurodegenerative diseases. Nat Rev Neurosci 14:161-76 (2013) doi:10.1038/nrn3380
- Sleigh JN et al. Axonal transport and neurological disease. Nat Rev Neurol 15:691-703 (2019) doi:10.1038/s41582-019-0257-2
- Perlson E et al. Retrograde axonal transport: pathways to cell death? Trends Neurosci 33:335-44 (2010) doi:10.1016/j.tins.2010.03.006
